The Ephrin (Ephrin) Family (TC 8.A.197)

Transporter Classification Database family. Class 8: Accessory Factors Involved in Transport; subclass 8.A: Auxiliary transport proteins. 4 transport systems.

8.A.197.1.1  Ephrin-B2 of 216 aas with one N-terminal TMS. (see the family description for a view of function as to how it plays a role in connexin-30 tight junction formation (Defourny et al. 2021).
  Example: Ephrin-B2 of Homo spaiens
  Protein: URS64290.1 - ephrin-B2 - Homo sapiens - 1 TMS

8.A.197.1.2  Ephrin-A5 isoform X2 of 189 aas and one N-terminal TMS.
  Example: Ephrin A5 of Colossoma macropomum
  Protein: XP_036444573.1 - ephrin-A5 isoform X2 - Colossoma macropomum - 1 TMS

8.A.197.1.3  Potassium voltage-gated channel protein Shab of 1038 aas and probably 8 TMSs, 6 at the N-terminal domain in a 1 + 1 + 3 + P-loop + 1 TMS arrangement, followed by two more TMSs at residues 650 and 990. The region of similarity with ephrins is residues 411 - 505 which hits residues 57 - 144 of epherin B2.
  Example: Shab of Exaiptasia diaphana
  Protein: KXJ11445.1 - Potassium voltage-gated channel protein Shab - Exaiptasia diaphana - 5 TMS

8.A.197.1.4  Ephrin domain containing protein of 223 aas and 0 apparent TMSs.
  Example: Ephrin-like protein of Trichuris trichiura
  Protein: CDW53771.1 - Ephrin domain containing protein - Trichuris trichiura - 1 TMS